# C1x-C1y:*-C7a:C5x+C8y-C5x+C8y
KEGG reaction class RC02390 (atom-type changes at the reaction centre, the different atoms and the matched atoms)

[Substrate-product pairs]
  Chlorophyllide / 8-Ethyl-12-methyl-3-vinylbacteriochlorophyllide d
  Pheophorbide a / Pyropheophorbide a

[Reactions]
  Pheophorbide a + H2O <=> Pyropheophorbide a + Methanol + CO2 (R08974)
  Chlorophyllide + H2O <=> 8-Ethyl-12-methyl-3-vinylbacteriochlorophyllide d + Methanol + CO2 (R09061)

[Pathways]
  Porphyrin metabolism (rn00860)
  Biosynthesis of secondary metabolites (rn01110)

[Orthologs]
  pheophorbidase [EC:3.1.1.82] (K13544)
  chlorophyllide a hydrolase [EC:3.1.1.100] (K21058)
